A KEGG ortholog group

Reactions catalysed:
* (1R,6S)-1,6-Dihydroxycyclohexa-2,4-diene-1-carboxylate + NAD+ <=> Catechol + NADH + CO2 + H+ (R00813)
* cis-1,2-Dihydroxy-4-methylcyclohexa-3,5-diene-1-carboxylate + NAD+ <=> 4-Methylcatechol + CO2 + NADH + H+ (R05292)
* cis-1,2-Dihydroxy-4-methylcyclohexa-3,5-diene-1-carboxylate + NADP+ <=> 4-Methylcatechol + CO2 + NADPH + H+ (R05293)
* 1,6-Dihydroxy-5-methylcyclohexa-2,4-dienecarboxylate + NAD+ <=> 2,3-Dihydroxytoluene + CO2 + NADH + H+ (R05309)
* 1,2-Dihydroxy-6-methylcyclohexa-3,5-dienecarboxylate + NAD+ <=> 2,3-Dihydroxytoluene + NADH + CO2 + H+ (R05314)
* 3-Fluorocyclohexadiene-cis,cis-1,2-diol-1-carboxylate + NAD+ <=> 3-Fluorocatechol + NADH + CO2 + H+ (R08111)
* 5-Fluorocyclohexadiene-cis,cis-1,2-diol-1-carboxylate + NAD+ <=> 4-Fluorocatechol + NADH + CO2 + H+ (R08112)
* 4-Fluorocyclohexadiene-cis,cis-1,2-diol-1-carboxylate + NAD+ <=> 4-Fluorocatechol + NADH + CO2 + H+ (R08113)

Pathways:
* Benzoate degradation (map00362)
* Fluorobenzoate degradation (map00364)
* Xylene degradation (map00622)
* Metabolic pathways (map01100)
* Microbial metabolism in diverse environments (map01120)
* Degradation of aromatic compounds (map01220)

Modules:
* Benzoate degradation, benzoate => catechol / methylbenzoate => methylcatechol (M00551)

Functional classification:
* Enzymes > 1. Oxidoreductases > 1.3  Acting on the CH-CH group of donors > 1.3.1  With NAD+ or NADP+ as acceptor > 1.3.1.25  1,6-dihydroxycyclohexa-2,4-diene-1-carboxylate dehydrogenase
* Dioxygenases [br01602.html] > Dioxygenases in aromatic ring cleavage

Name of this ortholog: dihydroxycyclohexadiene carboxylate dehydrogenase
KEGG ortholog K05783
Symbol: benD-xylL
EC: 1.3.1.25, 1.3.1.-

Genes in model organisms:
* Pseudomonas aeruginosa PAO1: xylL

Cross-references:
* COG: COG1028
* GO: 0047116

References:
* Neidle E et al. cis-diol dehydrogenases encoded by the TOL pWW0 plasmid xylL gene and the Acinetobacter calcoaceticus chromosomal benD gene are members of the short-chain alcohol dehydrogenase superfamily. Eur J Biochem 204:113-20 (1992) PMID:1740120
